Source: MetaCyc pathway diagram

Processes:
1. linoleoyl-CoA + H+ + malonyl-CoA => (11Z,14Z)-3-oxoicosadienoyl-CoA + CO2 + coenzyme A
   catalysed by: C18 Δ9-polyunsaturated fatty acyl-CoA elongase
2. (11Z,14Z)-3-oxoicosadienoyl-CoA + H+ + NADPH => (3R,11Z,14Z)-3-hydroxyicosadienoyl-CoA + NADP+
3. (3R,11Z,14Z)-3-hydroxyicosadienoyl-CoA => (2E,11Z,14Z)-icosatrienoyl-CoA + H2O
4. (2E,11Z,14Z)-icosatrienoyl-CoA + H+ + NADPH => NADP+ + (11Z,14Z)-icosadienoyl-CoA
5. O2 + (11Z,14Z)-icosadienoyl-CoA + 2 a ferrocytochrome b5 + 2 H+ => 2 a ferricytochrome b5 + 2 H2O + sciadonoyl-CoA
   catalysed by: acyl-CoA 5-desaturase

Pathway name: sciadonate biosynthesis

Identifier: PWY-6598
